Pathway figure: Pathology of oxidative stress-induced autophagy in a chronic rotator cuff enthesis tear
Paper: The pathology of oxidative stress-induced autophagy in a chronic rotator cuff enthesis tear. Renaldi Prasetia, et al. Front Physiol. 2023;14:1222099. PMC10518619, F4

Caption: mTOR pathway activation. ROS produced after the injury and produced because of hypoxia will generate a cellular response to produce less ATP to limit ROS as its residual product. Low ATP and hypoxia create nutrient scarcity in the cell and initiate AMPK to interact with the ULK1 complex, causing phosphorylation. Phosphorylation and separation of mTOR from the induction complex initiate autophagy. ROS, reactive oxygen species; AMPK, AMP-activated protein kinase; ULK1, unc-51-like autophagy-activating kinase 1; mTOR, mammalian target of rapamycin.
